Ligand: Pburs
Organism: Drosophila melanogaster
Protein name: Protein partner of bursicon

Receptors in cell-cell communication lists:
1. rk: listed by FlyPhoneDB, FlyPhoneDB2; other; high rank; annotation